# 2-hydroxyflavanone C-glucosyltransferase
KEGG ortholog K23154
Symbol: CGT
EC: 2.4.1.360

## Functional classification
KEGG Orthology (KO) > Not Included in Pathway or Brite > Unclassified: metabolism > Enzymes with EC numbers
Enzymes > 2. Transferases > 2.4  Glycosyltransferases > 2.4.1  Hexosyltransferases > 2.4.1.360  2-hydroxyflavanone C-glucosyltransferase

## Genes in model organisms
Oryza sativa japonica (Japanese rice): 4340787, 4340788, 9266253, 9270077

## Cross-references
CAZy: GT1

## References
Brazier-Hicks M et al. The C-glycosylation of flavonoids in cereals. J Biol Chem 284:17926-34 (2009) PMID:19411659
Hirade Y et al. Identification and functional analysis of 2-hydroxyflavanone C-glucosyltransferase in soybean (Glycine max). FEBS Lett 589:1778-86 (2015) PMID:25979175
Ito T et al. C-Glycosyltransferases catalyzing the formation of di-C-glucosyl flavonoids in citrus plants. Plant J 91:187-198 (2017) PMID:28370711
